Type: synthetic organic

Targets:
1. COX-1 [PTGS1] (inhibitor, inhibition, non-selective; pIC50 4.8; human; PMID 9135032)
2. COX-1 [PTGS1] (inhibitor, inhibition; pIC50 4.8; human; PMID 9135032)
3. COX-2 [PTGS2] (inhibitor, inhibition, selective; pIC50 8.0-8.3; human; PMID 9135032, 8663121)

Ligand: SC-236